SynGO synapse annotation of Atad1
GO-CAM causal activity model. Organism: Mus musculus.
Rationale: Fig.1: "The AAA+ ATPase, Thorase is a Cytosolic and Postsynaptic Protein that Regulates AMPAR Surface Expression" - "Thorase co-segregates with the postsynaptic proteins PSD95, GRIP1, GluR1, and GluR2 in the LP1 fraction (Figure 1D)." - "By confocal microscopy, Thorase is juxtaposed to the presynaptic marker synapsin 1 but colocalizes with the postsynaptic marker PSD95 (Figure 1E and 1F) GluR1 and GluR2 (Figure 1G and 1H). Co-immunostaining of Thorase and the axon specific marker SMI312 shows that Thorase is not expressed in axons (Figure S1K).". Experimental description: - "Subcellular fractionation from whole mouse brain " - "To investigate the localization of Thorase with synaptic proteins, primary mouse hippocampal neurons were co-stained "
Gene products: Atad1

Annotated activities:
1. activity of Atad1 [PMID 21496646]
   occurs in: postsynapse (part of glutamatergic synapse (part of hippocampal formation)) [PMID 21496646]